6-oxocyclohex-1-ene-1-carbonyl-CoA + H2O = 2-hydroxy-6-oxocyclohexane-1-carbonyl-CoA
Rhea reaction RHEA:40063

Left side:
- 6-oxocyclohex-1-ene-1-carbonyl-CoA [6-oxocyclohex-1-ene-1-carbonyl-CoA(4−)]: CHEBI:76526; formula C28H38N7O18P3S, charge -4; SMILES CC(C)(COP(=O)([O-])OP(=O)([O-])OC[C@H]1O[C@@H](n2cnc3c(N)ncnc32)[C@H](O)[C@@H]1OP(=O)([O-])[O-])[C@@H](O)C(=O)NCCC(=O)NCCSC(=O)C1=CCCCC1=O
- H2O [water]: CHEBI:15377; formula H2O, charge 0; SMILES O
Right side:
- 2-hydroxy-6-oxocyclohexane-1-carbonyl-CoA [2-hydroxy-6-oxocyclohexane-1-carbonyl-CoA(4−)]: CHEBI:76527; formula C28H40N7O19P3S, charge -4; SMILES CC(C)(COP(=O)([O-])OP(=O)([O-])OC[C@H]1O[C@@H](n2cnc3c(N)ncnc32)[C@H](O)[C@@H]1OP(=O)([O-])[O-])[C@@H](O)C(=O)NCCC(=O)NCCSC(=O)C1C(=O)CCCC1O
Reaction SMILES (left to right): CC(C)(COP(=O)([O-])OP(=O)([O-])OC[C@H]1O[C@@H](N2C=NC3=C2N=CN=C3N)[C@H](O)[C@@H]1OP(=O)([O-])[O-])[C@@H](O)C(=O)NCCC(=O)NCCSC(=O)C1=CCCCC1=O.[H]O[H]>>CC(C)(COP(=O)([O-])OP(=O)([O-])OC[C@H]1O[C@@H](N2C=NC3=C2N=CN=C3N)[C@H](O)[C@@H]1OP(=O)([O-])[O-])[C@@H](O)C(=O)NCCC(=O)NCCSC(=O)C1C(=O)CCCC1O
Status: approved, chemically balanced.
Cross-references: KEGG R10696; MetaCyc RXN-15012
Comment: RHEA:40063 part of RHEA:39651

Literature: PMID:18312395, PMID:10406950
